Pathway figure: Schematic representation of estrogen metabolism and AHR signaling pathways
Paper: Aspirin abrogates impairment of mammary gland differentiation induced by early in life second-hand smoke in mice. Julia Santucci-Pereira, et al. Carcinogenesis. 2018 Jul;39(8):1037-1044. PMC6067120, F4
Text mining of the figure suggests these Homo sapiens genes: AHR, ARNT, COMT, CYP1A2, CYP1A1

Caption: Schematic representation of estrogen metabolism and AHR signaling pathways. Full arrows correspond to estrogen metabolism and dashed arrows correspond to AHR signaling pathway. 17β-HSD (17β-hydroxysteroid dehydrogenase) is inhibited by NSAIDs. NQO1 (NAD(P)H quinone oxidoreductase 1) and GST (glutathione S-transferases) are enzymes which activity is induced by Aspirin. Cyp1A1/A2 and Cyp1B1 are induced by AHR activation, however, the use of aspirin could decrease these enzymes.
